Type: protein
Organism: Homo sapiens

Targets:
- [this protein] destabilizes [this protein] by ubiquitination. PMID 20085810
- [this protein] down-regulates the quantity of VASP by ubiquitination. PMID 26702829

Regulator: TRIM9
Identifier: Q9C026
Protein name: E3 ubiquitin-protein ligase TRIM9